Ketobemidone
KEGG compound C11792

## Properties
Formula: C15H21NO2
Exact mass: 247.1572
Mol weight: 247.33

## Comment
Same as: D08100

## Cross-references
CAS: 469-79-4
PubChem: 13956
ChEBI: 6125
NIKKAJI: J5.929C
